ALG3 (SGD:S000000178)
GO-CAM causal activity model. Organism: Saccharomyces cerevisiae S288C.

Annotated activities:
- ALG3 has dol-P-Man:Man(5)GlcNAc(2)-PP-Dol alpha-1,3-mannosyltransferase activity [direct assay: PMID 11308030]
- ALG3 acts in glycoprotein biosynthetic process [mutant phenotype: PMID 8842708]
- ALG3 acts in dolichol-linked oligosaccharide biosynthetic process [mutant phenotype: PMID 8842708]
Other statements:
- ALG3 (located in endoplasmic reticulum) [high throughput direct assay: PMID 26928762]